Targets of aspirin in bladder cancer: bioinformatics analysis
The targets of aspirin in bladder cancer: bioinformatics analysis. Xiao Li, et al. BMC Urol. 2022;22:168. PMC9620658, F1

Protein-protein interaction (PPI) network of 16 DPTs of aspirin. A KEGG signaling pathway of aspirin 16 DPTs. The 3 nodes in red color are related to bladder cancer. B The visualization of PPI network using CluePedia.

Text mining of the figure suggests these Homo sapiens genes: NFKBIA, MYC, TP53, PCNA, EDNRA, CCND1, PTGS2, CASP3, CASP1
Text mining of the figure suggests these Mus musculus genes: Nfkbia, Myc, Pcna, Ednra, Ccnd1, Ptgs2, Casp3, Casp1
